a cis,cis-delta15,33-C52:2-[acp] (cpd28406) in ModelSEED biochemistry

formula C66H124N3O9PR2S, charge 0; SMILES *[NH2+][C@@H](COP(=O)([O-])OCC(C)(C)[C@@H](O)C(=O)NCCC(=O)NCCSC(=O)CCCCCCCCCCCCC/C=C\CCCCCCCCCCCCCCCC/C=C\CCCCCCCCCCCCCCCCCC)C(*)=O

Synonyms: cis-cis-D15-33-C52-2-ACPs

MetaCyc cis-cis-D15-33-C52-2-ACPs

Formed in:
- NADH + H+ + a trans-delta2-cis,cis-delta15,33-C52:3-[acp] <=> NAD + a cis,cis-delta15,33-C52:2-[acp] (rxn26557, EC 1.3.1.10)
Consumed in:
- Malonyl-acyl-carrierprotein- + a cis,cis-delta15,33-C52:2-[acp] <=> CO2 + Holo-ACP-Synthases + a cis,cis-delta17,35-3-oxo-C54:2-[acp] (rxn26722, EC 2.3.1.179)
- Malonyl-acyl-carrierprotein- + a cis,cis-delta15,33-C52:2-[acp] <=> CO2 + ACP + a cis,cis-delta17,35-3-oxo-C54:2-[acp] (rxn48232)